Organism: Brucella suis (strain ATCC 23445 / NCTC 10510)

Member: Fructose-1,6-bisphosphatase class 1, gene fbp (BSUIS_B0865), UniProt A9WZF8, EC 3.1.3.11
  beta-D-fructose 1,6-bisphosphate + H2O = beta-D-fructose 6-phosphate + phosphate [RHEA:11064]
  Cofactors: Mg(2+)
  Location: Cytoplasm
  Evidence for the pathway: by sequence model
Member: Glucose-6-phosphate isomerase, gene pgi (BSUIS_A0310), UniProt B0CJR3, EC 5.3.1.9
  alpha-D-glucose 6-phosphate = beta-D-fructose 6-phosphate [RHEA:11816]
  Location: Cytoplasm
  Function: Catalyzes the reversible isomerization of glucose-6-phosphate to fructose-6-phosphate.
  Evidence for the pathway: by sequence model

Pathway: gluconeogenesis (carbohydrate biosynthesis) in Brucella suis (strain ATCC 23445 / NCTC 10510).
